Curated chemical-gene interactions, Comparative Toxicogenomics Database
Organism: Danio rerio

The compound analog results in decreased expression of mRNA:
- a2m2e, ABCB1, ache, agt, ahcy, aldob, ALOX5, anxa1a, apex1, apoa2, apoba, arhgef28a, atg5, badb, bag1, bcl2a, bcl6aa, BGN, bhlhe40, bhmt, BIRC5, blnk, c1qa, C2, c3a.1, c5, calca, card11, casp3a, casp6a, casp8, cav1, cbl, ccl19b, cd22, cd36, cd40, cd74b, cd81a, cd99, cdkn2c, cebpb, cenpx, cfb, cfd, cfh, CFHR4, cfi, cfp, chrna7a, creb1a, CRH, csmd1a, cd28, ctrb.1, ctsk, ctsz, cxcl11.7, cxcl12a, CXCR3, cxcr4b, dapp1, ddr1, dhx58, diabloa, DNM1, dok1b, DRD1, DRD2, dtx1, dusp1, edn1, efnb1, eif2s1b, epoa, f10, f13a1a.1, f2, cntn1a, fas, faua, fetub, fga, fgb, fgf1a, fgf2, fgg, fis1, fn1b, foxp3a, gad1b, gapdh, gas6, gata2a, gc, gcga, gfi1ab, GNRH1, GPI, grb2b, HGF, hmgb1a, HMGCR, hmox1a, hp, hrh2a, hspa8, hspb2, hspd1, hspe1, htr1aa, ier2a, igf1, ikbkb, il15, il16, il6, il6r, il7r, inpp5d, ins, ipo7, irf1b, IRF4, ITGAE, itgb7, jag1a, kmo, kng1, laptm5, lepr, lgals3a, LTB4R2, lyn, lyve1b, map3k14b, mapk1, marco, masp1, mbl2, mbpa, MC5R, mdh2, mertka, mfge8b, micu1, mif, MIR125A, MITF, mmp2 (PMID 30315675)
- mmp9, mpz, mrc1a, myd88, neu1, nnt, nod2, nos2a, NOTCH1, npr3, npy, nr1d1, nr1h4, nr1i2, nts, oclna, oprd1a, oprl1, padi2, PAEP, PARP12, pck2, PCP4, PDPK1, pik3ap1, pik3cb, pik3cd, plcg2, plg, pnocb, pou2f2a, pparab, PPARD, pparg, ppiaa, prdx2, prep, PRKCD, prkcq, prkcz, prnpa, proca, ptger4a, ptgs1, ptgs2a, PTK2B, ptpn11a, ptpn22, ptpn6, rac1a, rap1aa, rassf2a, rbpja, rel, rnf128a, rorab, runx3, s1pr1, SAA1, scarb1, sele, selplg, sema4c, sema4d, serpina1, serpinc1, serping1, SFTPA1, sh3bp2, smug1, socs3a, sphk1, spi1b, spice1, sqstm1, st3gal1, st6gal1, stat1a, stat3, stat4, stim1b, susd4, SWAP70, tac1, tac4, TACR1, tbx21, TFRC, tgfb1a, tgfb2, tgfbi, tgm2b, thbs1b, TIMP1, TNF, tnfrsf18, tnfsf13, tnfsf13b, tradd, traf6, tspo, ucp2, unga, usf1, usp18, vegfaa, vip, vipr1b, vwf, wnt5a, zap70 (PMID 30315675)

The compound analog results in increased expression of mRNA:
- abcc8, abl1, ace, adcyap1a, ADIPOQ, ADORA2A, ADRB2, aire, akt1, apln, APLNR, apoeb, appa, atp6v0a2a, avp, bach2b, baxa, bdnf, btk, c3ar1, C4BPA, calr, cblb, ccl20b, CCL25, ccr7, CCR9, cd209, cd27, cd40lg, cd44b, CD53, cdc42, cdkn1bb, cirbpb, cnr1, cnr2, col2a1a, comp, cps1, cryaba, CSF1, CSF3, csk, ctsd, CTSL, CXCL10, cxcr5, ddc, DGKZ, dnm1l, dock8, e2f2, egr2b, eif2ak2, entpd1, esr1, f8, flt1, fyna, gfer, ghrl, gsk3ba, havcr2, hrasa, hrh1, hsp70.1, hsp90b1, hspa9, htr2aa, hvcn1, ikzf1, il10ra, il12ba, il13, IL17A, il17ra1a, il1b, il21r.1, il22, il2rb, inppl1b, irf3, itga4, ITGB1, itgb2, jak1, jak3, jun, kdr, kita, KLF2, klf4, KLRG1, kmt2a, LILRB3, lrp1ab, ltb4r, ly75, MAPK14, mapk3, mapk8b, mcu, mgst1.1, mkrn4, mpl, mtor, MUC1, MUC13, NAMPT, ncf2, nfatc1, nfkb1, nfkbiab, ngfb, nr1d4b, nr3c1, nr3c2, ogt.1, opa1, oprk1, oprm1, orai1b, oxt, p2ry11, pax5, PDCD1LG2, pdx1, pdyn, pecam1a, penkb, piga, pik3cg, pik3r1, plcg1, plekha2, pou2af1, prdm1a, prkcaa, prkcbb, prlra, psmd4b, PTGER1, ptges, ptmaa, ptpn1, ptprc, PTPRJ, PTX3, rcn1 (PMID 30315675)
- rgn, rorc, ryr1a, samsn1a, SEMA3A, sh2b2, SH2D1A, sh2d3a, sh3kbp1, shc1, SLA, slc4a1a, SLPI, smad7, smarca4a, sp1, SPIB, spp1, src, sst2, stat5a, stat5b, stat6, syk, TCF3, TCIRG1, thbd, thbs2a, tlr1, tlr2, tlr3, tlr5b, tlr7, TLR8, tncb, tnfrsf21, tnfrsf9b, tnfsf10, tnfsf14a, tp53, TRAF2, traf3, trh, tsc22d3, txna, txnipa, ucn1, vcam1b, vdra, vipr2, waslb, wipf1b, xiap, zbtb32 (PMID 30315675)

The compound results in decreased expression of mRNA:
- a2m2e, aldob, apoa2, bhmt, c3a.1, ctrb.1, diabloa, f13a1a.1, fetub, fga, fgb, fgg, fn1b, myd88, nr1d1, nr1d4b, pck2, smpd2a, src, tirap (PMID 30315675)
- gstp1.2 (PMID 24642098)

The compound results in increased expression of mRNA:
- ahr2, cyp1a (PMID 24642098)
- mgst1.1, mkrn4 (PMID 30315675)

Compound: tinuvin (MeSH C016151)
